Kinetic measurements of one enzymatic reaction
Spinacia oleracea: ferredoxin---NADP+ reductase (EC 1.18.1.2), PETH (P00455). Source: Effect of cadmium on ferredoxin:NADP+ oxidoreductase activity (PMID 15271510).
  - forward direction; tissue leaf; pH 8.7, 19 °C; kcat 25 s^-1, concentration(NADPH) 0.0001 M, Km(NADPH) 1.19e-05 M, concentration(Dibromothymoquinone) 0 to 0.00011 M
  - forward direction; tissue leaf; inhibited by Cd2+; rate law Noncompetitive inhibition; pH 8.7, 19 °C; concentration(Cd2+) 0.005 M, Km(NADPH) 1.32e-05 M, concentration(NADPH) 0.0001 M, concentration(Dibromothymoquinone) 0 to 0.00011 M, kcat 12.6 s^-1
  - forward direction; tissue leaf; inhibited by Cd2+; rate law Noncompetitive inhibition; pH 8.7, 19 °C; concentration(Dibromothymoquinone) 6e-05 M, concentration(NADPH) 0 to 0.00015 M, Km(NADPH) 3.11e-06 M, concentration(Cd2+) 0.005 M, kcat 12.5 s^-1
  - forward direction; tissue leaf; pH 8.7, 19 °C; Km(NADPH) 5.81e-06 M, concentration(Dibromothymoquinone) 6e-05 M, concentration(NADPH) 0 to 0.00015 M, kcat 23.2 s^-1

Reaction: H+ + NADPH + Dibromothymoquinone <-> NADP+ + Dibromothymohydroquinone (SABIO-RK)
MetaNetX Reaction: MNXR132762